Relations of Homo sapiens peptidylamidoglycolate in HumanCyc, through Pathway Commons
Pathway Commons derived these pairs by rule from the database's reactions. Any PMIDs belong to those reactions, and may not test the pair.

peptidylamidoglycolate is produced from L-ascorbate.
peptidylamidoglycolate is used to produce glyoxylate; peptidyl amide.